precolibactin 1491 (cpd46209) in ModelSEED biochemistry

formula C73H113N13O16S2, charge 0, mass 1493.901; SMILES CCCCCCCCCCCCCC(=O)N[C@H](CC(N)=O)C(=O)N[C@@H](C)CCC(=O)CC(=O)NC1(C(=O)CC(=O)NCC(=O)c2csc([C@@H](N)C(=O)c3csc(CNC(=O)CC(=O)C4(NC(=O)CC(=O)CC[C@H](C)NC(=O)[C@@H](CC(N)=O)NC(=O)CCCCCCCCCCCCC)CC4)n3)n2)CC1; InChIKey GSHHETPETLOAAP-LUWLSHAUSA-N

MetaCyc CPD-22722

Formed in:
- H+ + myristoyl-D-asparaginyl-butan-2-aminyl-malonyl-1-aminocyclopropane-1-carboxyl-acetate + myristoyl-D-asparaginyl-butan-2-aminyl-malonyl-1-aminocyclopropane-1-carboxyl-acetyl-aminomethyl-1,3-thiazole-4-carboxy-2-(aminomethyl)-1,3-thiazole-4-carboxyl-glycyl-[ClbO polyketide synthase] <=> CO2 + precolibactin 1491 + a holo [ClbO polyketide synthase] (rxn58143)
- Na+ [outside] + precolibactin 1491 [inside] <=> Na+ [inside] + precolibactin 1491 [outside] (rxn59335)
Consumed in:
- precolibactin 1491 => 2 H2O + 2 H+ + precolibactin 16a + 2 N-myristoyl-D-asparagine (rxn58627)
- 2 H2O + precolibactin 1491 => unstable precolibactin intermediate + 2 N-myristoyl-D-asparagine (rxn59134)